Possible Homo sapiens genes, matched automatically to the figure's text: PDK1, PTEN, RAD51

Caption: The phosphatidylinositol 3-kinase (PI3K) pathway regulates cancer cell growth and survival. This pathway is activated by ligand binding to receptor tyrosine kinases (RTKs) and/or G protein coupled receptors (GPCRs). PI3K is then recruited to the membrane where it phosphorylates phosphatidylinositol (4,5)-bisphosphate (PIP2) to produce phosphatidylinositol (3,4,5)-trisphosphate (PIP3), leading to activation of several signaling cascades including AKT/mTORC1. Cytoplasmic PTEN negatively regulates this pathway by dephosphorylating PIP3 at its D3 position. Nuclear PTEN promotes chromosome stability and regulates DNA double-strand break repair. Red star indicates a potential therapeutic target for which a drug(s) is in development.
Paper: Therapeutic targeting of cancers with loss of PTEN function. Lloye M. Dillon, et al. Curr Drug Targets. ;15(1):65-79. PMC4310752, Fig. 1
Pathway figure: Therapeutic targeting of cancers with loss of PTEN function
